Azaribine (USAN/INN)
KEGG drug D03029
Also called: Triazure (TN)

[Properties]
  Formula: C14H17N3O9
  Exact mass: 371.0965
  Mol weight: 371.30

[Efficacy]
  Antipsoriatic

[Cross-references]
  CAS: 2169-64-4
  PubChem: 17397184
  LigandBox: D03029
  NIKKAJI: J7.347D
